unm_tf241 (ZFIN:ZDB-GENE-070117-506)
GO-CAM causal activity model. Organism: Danio rerio.

Annotated activities:
- ZDB-GENE-070117-506 acts causally upstream of or within developmental pigmentation [mutant phenotype: PMID 9007256]